Pathway: lipoprotein biosynthesis (diacylglyceryl transfer)
Organism: Thermoanaerobacter pseudethanolicus (strain ATCC 33223 / 39E) (Clostridium thermohydrosulfuricum)

Class: Protein modification

Member: Phosphatidylglycerol--prolipoprotein diacylglyceryl transferase, gene lgt (Teth39_0751), UniProt B0K897, EC 2.5.1.145
  L-cysteinyl-[prolipoprotein] + a 1,2-diacyl-sn-glycero-3-phospho-(1'-sn-glycerol) = an S-1,2-diacyl-sn-glyceryl-L-cysteinyl-[prolipoprotein] + sn-glycerol 1-phosphate + H(+) [RHEA:56712]
  Location: Cell membrane; Multi-pass membrane protein
  Function: Catalyzes the transfer of the diacylglyceryl group from phosphatidylglycerol to the sulfhydryl group of the N-terminal cysteine of a prolipoprotein, the first step in the formation of mature lipoproteins.
  Evidence for the pathway: by sequence model
